Pathway figure: Host cell machinery gets activated during influenza infection and leads to trigger Signaling pathways
Paper: Influenza virus and cell signaling pathways. Pratibha Gaur, et al. Med Sci Monit. 2011;17(6):RA148-RA154. PMC3539548, F1
Possible Homo sapiens genes, matched automatically to the figure's text: F2, EIF2A, ATF2

Caption: Host cell machinery gets activated during influenza infection and leads to trigger Signaling pathways. Influenza is know to produce early and late viral proteins post infections. NS1, NP, PB1, PB2 are early protein and synthesize in 0–5 h.p.i. HA, NA, M1, NEP, M2, PB1-F2 are late proteins and synthesize in 5–10 h.p.i. This process leads to the virus production in between 5–12 h.p.i. and followed apoptosis of the cells in 20 h.p.i. During this whole processes some of the pathways are know to induce: 1, PI3-Akt pathway; 2, NFkB/lkB pathway; 3, MAPK pathway (A, JNK pathway; B, p38 pathway; C, ERK1/2 patyhway; D, ERK5 pathway); 4, protein kinase C (PKC)/PKR signaling; 5, TLR/RIG-I signaling.Symbols used in the Figure: ⊣ inhibition; ⇢ unknown mechanism; → direct activation; ⇆ reversible process.
